Pathway figure: Sonic hedgehog (Shh) signaling pathway is sensitive to disruption by mechanistically distinct small molecules
Paper: A cell-based Sonic hedgehog signaling transduction system to identify additive and synergistic chemical interactions. Tyler G. Beames, et al. Toxicol Sci. 2026 Jan 30;209(1). PMC12863211, F1
Automatic matches of the figure's words to Homo sapiens gene names (unchecked): SHH, SMO, PTCH1

Caption: The Sonic hedgehog (Shh) signaling pathway is sensitive to disruption by mechanistically distinct small molecules. Shh signal transduction proceeds along a multi-step cascade initiated by autoproteolytic cleavage of the full-length SHH protein and followed by cholesterol and palmitate modification of the N-terminal peptide. The mature ligand is secreted and inhibits the cell-surface protein PTCH1, inducing a transduction cascade through SMO that activates downstream GLI transcription factors. Small molecules, shown in red text, disrupt the Shh pathway at multiple levels including cholesterol synthesis and transport, palmitoylation, signal transduction through SMO, and GLI activation. PBO, piperonyl butoxide; CBD, cannabidiol; ATO, arsenic trioxide
